# 10-Hydroxy-alpha-humulene
KEGG compound C20229

## Properties
Formula: C15H24O
Exact mass: 220.1827
Mol weight: 220.35

## Reactions
Humulene + Oxygen + [Reduced NADPH---hemoprotein reductase] <=> 10-Hydroxy-alpha-humulene + [Oxidized NADPH---hemoprotein reductase] + H2O (R09934, EC 1.14.14.113, 1.14.13.150)
10-Hydroxy-alpha-humulene + NAD+ <=> Zerumbone + NADH + H+ (R09988, EC 1.1.1.326)

## Classification
Lipids > PR  Prenol lipids > PR01 Isoprenoids > PR0103 C15 isoprenoids (sesquiterpenes) > PR010311 Humulane sesquiterpenoids

## Cross-references
PubChem: 163311972
